Dsn1 (MGI:MGI:1914184)
GO-CAM causal activity model. Organism: Mus musculus.

Annotated activities:
- Dsn1 acts causally upstream of or within skeletal muscle satellite cell proliferation [RNAi: PMID 32483152]
- Dsn1 has no recorded molecular function [no data found: GO_REF:0000015]
Other statements:
- Dsn1 (located in kinetochore) [direct assay: PMID 32483152]